Type: synthetic organic

Targets:
1. Retinoic acid receptor-α [RARA] (antagonist, selective; pIC50 8.2; human; PMID 39756562)
2. Retinoic acid receptor-β [RARB] (antagonist; pIC50 5.5; human; PMID 39756562)
3. Retinoic acid receptor-γ [RARG] (antagonist; pIC50 5.5; human; PMID 39756562)

Ligand: YCT-529